Organism: Xanthomonas euvesicatoria pv. vesicatoria (strain 85-10) (Xanthomonas campestris pv. vesicatoria)

Sub-pathway: sulfite from sulfate
Step 1 of 3: Sulfate adenylyltransferase subunit 2, gene cysD (XCV3446), UniProt Q3BPY6, EC 2.7.7.4
  sulfate + ATP + H(+) = adenosine 5'-phosphosulfate + diphosphate [RHEA:18133]
  Function: With CysN forms the ATP sulfurylase (ATPS) that catalyzes the adenylation of sulfate producing adenosine 5'-phosphosulfate (APS) and diphosphate, the first enzymatic step in sulfur assimilation pathway. APS synthesis involves the formation of a high-energy phosphoric-sulfuric acid anhydride bond driven by GTP hydrolysis by CysN coupled to ATP hydrolysis by CysD.
  Evidence for the pathway: by sequence model
Step 3 of 3: Phosphoadenosine 5'-phosphosulfate reductase, gene cysH (XCV3449), UniProt Q3BPY3, EC 1.8.4.8
  [thioredoxin]-disulfide + sulfite + adenosine 3',5'-bisphosphate + 2 H(+) = [thioredoxin]-dithiol + 3'-phosphoadenylyl sulfate [RHEA:11724]
  Location: Cytoplasm
  Function: Catalyzes the formation of sulfite from phosphoadenosine 5'-phosphosulfate (PAPS) using thioredoxin as an electron donor.
  Evidence for the pathway: by sequence model

Sub-pathway: hydrogen sulfide from sulfite (NADPH route)
Step 1 of 1: Sulfite reductase [NADPH] hemoprotein beta-component, gene cysI (XCV3448), UniProt Q3BPY4, EC 1.8.1.2
  hydrogen sulfide + 3 NADP(+) + 3 H2O = sulfite + 3 NADPH + 4 H(+) [RHEA:13801]
  Cofactors: siroheme, [4Fe-4S] cluster
  Evidence for the pathway: by sequence model

Pathway: hydrogen sulfide biosynthesis (sulfur metabolism) in Xanthomonas euvesicatoria pv. vesicatoria (strain 85-10) (Xanthomonas campestris pv. vesicatoria).
